Acrylonitrile degradation pathway (EAWAG Biocatalysis/Biodegradation Database)

Acrylonitrile is microbially metabolized by Pseudomonas chlororaphis to acrylamide, a building block for various plastic polymers. Over 200,000 tons of acrylamide are produced annually in this way, 90% of which is used in the production of polyacrylamide polymers. These polymers are used for water treatment, storage, distribution and in polyacrylamide gels used for macromolecular analysis (Glazer, A.W. and Nikaido, H. Microbial Biotechnology. New York: W.H. Freeman, 1995).
Pseudomonas chlororaphis k22 can degrade acrylonitrile directly to acrylate using aliphatic nitrilase (Kobayashi et al., 1992). Pseudomonas chlororaphis B23 uses nitrile hydratase and amidase to get to the same point (Nagasawa et al., 1992).
Organisms known to start this pathway: Pseudomonas chlororaphis B23; Rhodococcus rhodochrous K22.

Reactions in order from the starting compound:
1. nitrile hydratase (EC 4.2.1.84): Acrylonitrile (C=CC#N) + H2O => Acrylamide (NC(=O)C=C); reference: Nagasawa T, Nanba H, Ryuno K, Takeuchi K, Yamada H. Eur J Biochem (1987) 162(3): 691-8.
2. aliphatic nitrilase (EC 3.5.5.7): Acrylonitrile (C=CC#N) + 2H2O => Acrylate ([O-]C(=O)C=C) + NH3 + H+; rule bt0030: Nitrile to Carboxylate; reference: Kobayashi M, Yanaka N, Nagasawa T, Yamada H. Biochemistry (1992) 31(37): 9000-7.
3. amidase (EC 3.5.1.4): Acrylamide (NC(=O)C=C) + H2O => Acrylate ([O-]C(=O)C=C) + NH3 + H+; rule bt0027: primary Amide to Carboxylate; reference: Novo C, Tata R, Clemente A, Brown PR. FEBS Lett (1995) 367(3): 275-9.
4. glutaconate CoA-transferase (EC 2.8.3.12): Acrylate ([O-]C(=O)C=C) + Acetyl-CoA => Acrylyl-CoA (CC(C)(COP(O)(=O)OP(O)(=O)OCC1OC(C(O)C1OP(O)(O)=O)n1cnc2c(N)ncnc12)C(O)C(=O)NCCC(=O)NCCSC(=O)C=C) + Acetate; reference: Buckel W, Dorn U, Semmler R. Eur J Biochem (1981) 118(2): 315-21.
5. lactoyl-CoA dehydratase (EC 4.2.1.54): Acrylyl-CoA (CC(C)(COP(O)(=O)OP(O)(=O)OCC1OC(C(O)C1OP(O)(O)=O)n1cnc2c(N)ncnc12)C(O)C(=O)NCCC(=O)NCCSC(=O)C=C) + H2O => Lactoyl-CoA (CC(O)C(=O)SCCNC(=O)CCNC(=O)C(O)C(C)(C)COP(O)(=O)OP(O)(=O)OCC1OC(C(O)C1OP(O)(O)=O)n1cnc2c(N)ncnc12); reference: Kuchta RD, Abeles RH. J Biol Chem (1985) 260(24): 13181-9.
6. propionate CoA-transferase (EC 2.8.3.1): Lactoyl-CoA (CC(O)C(=O)SCCNC(=O)CCNC(=O)C(O)C(C)(C)COP(O)(=O)OP(O)(=O)OCC1OC(C(O)C1OP(O)(O)=O)n1cnc2c(N)ncnc12) + Acetate => L-Lactate (CC(O)C([O-])=O) + Acetyl-CoA; reference: Hofmeister AE, Buckel W. Eur J Biochem (1992) 206(2): 547-52.

Text map:
       Acrylonitrile                    Acrylonitrile
Pseudomonas chlororaphis k22     Pseudomonas chlororaphis B23
             |                                |
             |                                |
             |                                | nitrile hydratase
             |                                |
             |                                |
             | aliphatic                      v
             | nitrilase                  Acrylamide
             |                                |
             |                                |
             |                                | amidase
             |                                |
             |                                |
             |                                v            from the
             +------------------------->  Acrylate <------ Styrene Pathway
                                              |
                                              |
                                              | glutaconate CoA-transferase
                                              |
                                              |
                                              v
                                          Acrylyl-CoA
                                              |
                                              |
                                              | lactoyl-CoA dehydratase
                                              |
                                              |
                                              v
                                         Lactoyl-CoA
                                              |
                                              |
                                              | propionate CoA-transferase
                                              |
                                              |
                                              v
                                          L-Lactate
                                              |
                                              |
                                              |
                                              |
                                              |
                                              v
                                 Intermediary Metabolism (KEGG)